DCAF10 (DDB1 and CUL4 associated factor 10)
Signalling relations curated in SPIKE. Organism: Homo sapiens.

- Interacts with: TCEA2 (Y2H) [PMID 17145710]